Pathway figure: STING pathway activation in DNA repair deficient breast cancer
Paper: DNA Repair Deficiency in Breast Cancer: Opportunities for Immunotherapy. Elaine Gilmore, et al. J Oncol. 2019;2019:4325105. PMC6607732, F1
Candidate Homo sapiens genes, from OCR of the figure and alias matching: CTLA4, CD86, CD80, FOXP3, CGAS, TAM, TBK1, IRF3, CXCL10, CCL5, CD4, LAG3

Caption: STING pathway activation in DNA repair deficient breast cancer. Stalled replication forks or damaged DNA as a result of mutations in Fanconi Anemia/BRCA repair pathway genes results in cytosolic DNA, detected by cGAS. 2'3'-cGAMP is produced, which then activates STING. STING dimerises or oligomerises, and TBK1 and IRF3 are phosphorylated. IRF3 then translocates to the nucleus resulting in the expression of immune genes including CXCL10 and CCL5. Note: other downstream activators of the STING pathway, notably TRAF6 and NFκB, are not shown in this instance. CXCL10 and CCL5 are implicated in chemoattraction of CD8+ and CD4+ T-cells. However the tumor microenvironment may also contain immunosuppressive FoxP3+ CD4+ cells which express CTLA4, PD-1, PD-L1, LAG3, and TIM3; tumor-associated macrophages (TAMs) which express PD-1, PD-L1, CD80 and CD86, LAG3, and TIM3. Tumor infiltrating lymphocytes (TILs) may express CTLA4, PD-1, TIM3, and LAG3. Therefore, DNA repair deficiency results in activation of the cGAS-STING pathway which has both antitumorigenic and protumorigenic effects within the tumor microenvironment.
